Target: HIVEP3
Organism: Homo sapiens
Identifier: Q5T1R4
Protein name: Transcription factor HIVEP3

Regulation collected from pathway and interaction resources:
- Signalling regulators without a cited paper, each activates HIVEP3: BCL11B [Wang]
- Signalling regulators without a cited paper, each inhibits HIVEP3: DEFB4B, HNRNPUL1 [Wang]
- E2F4 (Transcription factor E2F4) regulates transcription of HIVEP3 [HTRIdb; PMID 17531812]
- FOXP3 (Forkhead box protein P3) regulates transcription of HIVEP3 [HTRIdb; PMID 20554955]
- NR1I2 (Nuclear receptor subfamily 1 group I member 2) induces transcription of HIVEP3 [HTRI, HTRIdb, DoRothEA confidence D; PMID 19129222]
- STAT6 (Signal transducer and activator of transcription 6) regulates transcription of HIVEP3 [PAZAR; PMID 21828071]
- TAL1 (T-cell acute lymphocytic leukemia protein 1) regulates transcription of HIVEP3 [HOCOMOCO, PAZAR, ReMap, DoRothEA confidence B; PMID 21795385]
- TRIM28 (Transcription intermediary factor 1-beta) regulates transcription of HIVEP3 [PAZAR; PMID 17542650]
- Binding partners, no direction known: FHL1 [Cui2007, HPRD, Lit-BM-17, Wang; PMID 14999091]; TRAF1 [HPRD, SPIKE; PMID 11804591, 16713569]; TRAF2 [HPRD, SPIKE; PMID 11804591, 16713569]

Intercellular roles and location: intracellular